MNXR185060: reaction in the MetaNetX namespace

Reaction: indol-3-ylacetothiohydroxamate-O-sulfonate (MNXM1372489) = (indol-3-yl)acetonitrile (MNXM1746) + elemental sulfur (MNXM2820) + sulfate (MNXM58)
Not balanced or not checked.

The same reaction in each source database:
- ModelSEED rxn43283: indol-3-ylacetothiohydroxamate-O-sulfonate = Sulfate + 3-Indoleacetonitrile + Elemental-Sulfur
